SBML model, repository KevinJChen/cellcollective: Influenza A Virus Replication Cycle (part 2 of 4)

Publication: PMID 23081726

The replication and life cycle of the influenza virus is governed by an intricate network of intracellular regulatory events during infection, including interactions with an even more complex system of biochemical interactions of the host cell. Computational modeling and systems biology have been successfully employed to further the understanding of various biological systems, however, computational studies of the complexity of intracellular interactions during influenza infection is lacking. In this work, we present the first large-scale dynamical model of the infection and replication cycle of influenza, as well as some of its interactions with the host's signaling machinery. Specifically, we focus on and visualize the dynamics of the internalization and endocytosis of the virus, replication and translation of its genomic components, as well as the assembly of progeny virions. Simulations and analyses of the models dynamics qualitatively reproduced numerous biological phenomena discovered in the laboratory. Finally, comparisons of the dynamics of existing and proposed drugs, our results suggest that a drug targeting PB1:PA would be more efficient than existing Amantadin/Rimantaine or Zanamivir/Oseltamivir.

- par_vRNP_NA_cyto [cytosol]: symbol S_54; initial 0; levels 0-1. After endocytosis, viral ribonucleoprotein (vRNP) for each gene segment is released into the cytoplasm [1]. This vRNP is from the parental (incoming) influenza A virus. The influenza A genome consists of eight distinct RNA gene segments [2]. The three largest gene segments code for a heterotrimeric polymerase complex of basic (PB1 and PB2) and acidic (PA) subunits. Fourth, fifth, and sixth gene segments code for HA, NP, and NA, respectively. The s
- mRNA_NS1_nuc [cytosol]: symbol S_55; initial 0; levels 0-1. Influenza virus genome segment 8 is transcribed into two separate mRNAs that code for two polypeptides, NS1 and NS2 [1],[2]. Once within the nucleus, the RNA dependent polymerase begins both transcription and replication trough mRNA and
- mRNA_HA_cyto [cytosol]: symbol S_56; initial 0; levels 0-1. HA mRNA localized in cytoplasm. Export of viral mRNA is thought to be mediated by hnRNP proteins that function as nuclear export signals NES. hnRNP NESs can be overridden by nuclear retention signals NRSs. Nuclear export of cellular mRNA but not viral mRNA is selectively inhibited thought the NS1 protein; not much is known about the mechanism of nuclear export of viral mRNA and hence not emphasized in the model [1].
- mRNA_NA_nuc [cytosol]: symbol S_57; initial 0; levels 0-1. Once within the nucleus, the RNA dependent polymerase begins both transcription and replication trough mRNA and cRNA formation, respectively. For further information see [1]. Viral mRNA is capped and polyadenylated (contains methylated 5’ guanosine residue and polyadenylic acid at 3’ end, respectively).
- par_vRNP_NS_cyto [cytosol]: symbol S_58; initial 0; levels 0-1. After endocytosis, viral ribonucleoprotein (vRNP) for each gene segment is released into the cytoplasm [1]. This vRNP is from the parental (incoming) influenza A virus. The influenza A genome consists of eight distinct RNA gene segments [2]. The three largest gene segments code for a heterotrimeric polymerase complex of basic (PB1 and PB2) and acidic (PA) subunits. Fourth, fifth, and sixth gene segments code for HA, NP, and NA, respectively.
- vRNA_PA [cytosol]: symbol S_59; initial 0; levels 0-1. Influenza is a negative sense RNA virus and thus requires an intermediate positive sense complementary RNA strand (cRNA) before replicating its genome [1],
- vRNA_M [cytosol]: symbol S_60; initial 0; levels 0-1. Influenza is a negative sense RNA virus and thus requires an intermediate positive sense complementary RNA strand (cRNA) before replicating its genome [1],
- M1_M1 [cytosol]: symbol S_62; initial 0; levels 0-1. M1 appears to play a role in the binding of progeny vRNA with NP in the nucleus to form nucleocapsids. Both M1 and NP bind to ssRNA (vRNA) but at different stoichiometric values: 1NP:20 nucleotides versus 1M1:200 nucleotides; M1:vRNA complexes are more stable. M
- mRNA_M1_cyto [cytosol]: symbol S_63; initial 0; levels 0-1. HA mRNA localized in cytoplasm. Export of viral mRNA is thought to be mediated by hnRNP proteins that function as nuclear export signals NES. hnRNP NESs can be overridden by nuclear retention signals NRSs. Nuclear export of cellular mRNA but not viral mRNA is selectively inhibited thought the NS1 protein; not much is known about the mechanism of nuclear export of viral mRNA and hence not emphasized in the model [1].
- PA_cyto [cytosol]: symbol S_64; initial 0; levels 0-1. mRNA is translated in the cytoplasm by host ribosomes.
- temp_vRNP_PA_nuc [cytosol]: symbol S_67; initial 0; levels 0-1. Template vRNP is responsible for transcription/replication. Incoming (as well as newly synthesized) vRNPs can serve as the template vRNP. Transcription and replication of RNA take place in the nucleus [4] at fixed sites [3]. Both transcription and replication is driven by the heterotrimeric RNA-dependent RNA polymerase complex of proteins PA, PB1, and PB2 [5]. Absence of any subunit were completely negative for mRNA or cRNA accumulation indicating a requirement of all three subunits for
- HA_cyto [cytosol]: symbol S_68; initial 0; levels 0-1. Newly synthesized hemagglutinin in the cellular cytoplasm.
- cRNP_NS [cytosol]: symbol S_69; initial 0; levels 0-1. cRNP is the ribonucleoprotein encapsulating the complementary viral RNA. The ribonucleoprotein consists of the heterotrimeric polymerase subunit consisting of PB1, PB2, and PA. Stabilization of replication is stabilized by an intermediate cRNP [1]. The negative sense vRNA is copied to positive sense c
- mRNA_NS2_cyto [cytosol]: symbol S_70; initial 0; levels 0-1. HA mRNA localized in cytoplasm. Export of viral mRNA is thought to be mediated by hnRNP proteins that function as nuclear export signals NES. hnRNP NESs can be overridden by nuclear retention signals NRSs. Nuclear export of cellular mRNA but not viral mRNA is selectively inhibited thought the NS1 protein; not much is known about the mechanism of nuclear export of viral mRNA and hence not emphasized in the model [1].
- mRNA_PA_cyto [cytosol]: symbol S_71; initial 0; levels 0-1. HA mRNA localized in cytoplasm. Export of viral mRNA is thought to be mediated by hnRNP proteins that function as nuclear export signals NES. hnRNP NESs can be overridden by nuclear retention signals NRSs. Nuclear export of cellular mRNA but not viral mRNA is selectively inhibited thought the NS1 protein; not much is known about the mechanism of nuclear export of viral mRNA and hence not emphasized in the model [1].
- cRNA_HA [cytosol]: symbol S_72; initial 0; levels 0-1. Once within the nucleus, the RNA dependent polymerase (temp_vRNP) begins both transcription and replication trough mRNA and cRNA formation, respectively. cRNA is quickly degraded by host proteases unless stabilized by the polymerase subunit and NP [1].
- cRNA_PB2 [cytosol]: symbol S_73; initial 0; levels 0-1. Once within the nucleus, the RNA dependent polymerase (temp_vRNP) begins both transcription and replication trough mRNA and cRNA formation, respectively. cRNA is quickly degraded by host proteases unless stabilized by the polymerase subunit and NP [1].
- MEK [cytosol]: symbol S_74; initial 0; levels 0-1. mitogen-activated protein kinase kinase 1 MAP2K5: UniProt Accession ID: Q13163 MAP2K6: UniProt Accession ID: P52564 MAP2K3: UniProt Accession ID: P467
- Infected [cytosol]: symbol S_75; initial 0; levels 0-1. Node representing late phase of viral life cycle.
- vRNA_NA_M1 [cytosol]: symbol S_76; initial 0; levels 0-1. M1 appears to play a role in the binding of progeny vRNA with NP in the nucleus to form nucleocapsids. Both M1 and
- PB2_cyto [cytosol]: symbol S_77; initial 0; levels 0-1. mRNA is translated in the cytoplasm by host ribosomes.
- PB1_PA_nuc [cytosol]: symbol S_78; initial 0; levels 0-1. PB1 and PA form a dimer in the cytoplasm and is imported into the nucleus separately from PB2. Once in the nucleus the PB1/PA dimer associated with PB2 to form the trimeric polymerase
- pro_vRNP_M_M1_cyto [cytosol]: symbol S_79; initial 0; levels 0-1. Progeny vRNP are exported into the cytoplasm after being formed in the nucleus [1], [4]. This is mediated by NS2 and an NS2 cellular factor regulated by ERK [2].[3].
- RTK [cytosol]: symbol S_80; initial 0; levels 0-1. Receptor tyrosine kinases (RTKs) are cell surface receptors involved in diverse signal transduction mechanisms. These receptors are coupled to signal transduction networks that regulate many biological responses. Reviewed in [1].
- temp_vRNP_NA_nuc [cytosol]: symbol S_81; initial 0; levels 0-1. Template vRNP is responsible for transcription/replication. Incoming (as well as newly synthesized) vRNPs can serve as the template vRNP. Transcription and replication of RNA take place in the nucleus [4] at fixed sites [3]. Both transcription and replication is driven by the heterotrimeric RNA-dependent RNA polymerase complex of proteins PA, PB1, and PB2 [5]. Absence of any subunit were completely negative for mRNA or cRNA accumulation indi
- temp_vRNP_NP_nuc [cytosol]: symbol S_82; initial 0; levels 0-1. Template vRNP is responsible for transcription/replication. Incoming (as well as newly synthesized) vRNPs can serve as the template vRNP. Transcription and replication of RNA take place in the nucleus [4] at fixed sites [3]. Both transcription and replication is driven by the heterotrimeric RNA-dependent RNA polymerase complex of proteins PA, PB1, and PB2 [5]. Absence of any subunit were completely negative for mRNA or cRNA accumulation indicating a requirement of all three subunits for
- temp_vRNP_PB2_nuc [cytosol]: symbol S_83; initial 0; levels 0-1. Template vRNP is responsible for transcription/replication. Incoming (as well as newly synthesized) vRNPs can serve as the template vRNP. Transcription and replication of RNA take place in the nucleus [4] at fixed sites [3]. Both transcription and replication is driven by the heterotrimeric RNA-dependent RNA polymerase complex of proteins PA, PB1, and PB2 [5]. Absence of any subunit were completely negative for mRNA or cRNA accumulation indi
- cRNA_NA [cytosol]: symbol S_84; initial 0; levels 0-1. Once within the nucleus, the RNA dependent polymerase (temp_vRNP) begins both transcription and replication trough mRNA and cRNA formation, respectively. cRNA is quickly degraded by host proteases unless stabilized by the polymerase subunit and NP [1].
- cRNP_M [cytosol]: symbol S_85; initial 0; levels 0-1. cRNP is the ribonucleoprotein encapsulating the complementary viral RNA. The ribonucleoprotein consists of the heterotrimeric polymerase subunit consisting of PB1, PB2, and PA. Stabilization of replication is stabilized by an intermediate cRNP [1]. The negative sense vRNA is copied to positive sense c
- mRNA_PA_nuc [cytosol]: symbol S_86; initial 0; levels 0-1. Once within the nucleus, the RNA dependent polymerase begins both transcription and replication trough mRNA and cRNA formation, respectively. For further information see [1]. Viral mRNA is capped and polyadenylated (contains methylated 5’ guanosine residue and polyadenylic acid at 3’ end, respectively).
- cRNP_PB2 [cytosol]: symbol S_87; initial 0; levels 0-1. cRNP is the ribonucleoprotein encapsulating the complementary viral RNA. The ribonucleoprotein consists of the heterotrimeric polymerase subunit consisting of PB1, PB2, and PA. Stabilization of replication is stabilized by an intermediate cRNP [1]. The negative sense vRNA is copied to positive sense cRNA that serves as a tem
- pro_vRNP_PA_M1_cyto [cytosol]: symbol S_88; initial 0; levels 0-1. Progeny vRNP are exported into the cytoplasm after being formed in the nucleus [1], [4]. This is mediated by NS2 and an NS2 cellular factor regulated by ERK [2].[3].
- M1_cyto [cytosol]: symbol S_89; initial 0; levels 0-1. Newly synthesized matrix protein 1 in the cellular cytoplasm.
- NP_nuc [cytosol]: symbol S_90; initial 0; levels 0-1. NP is required to form RNP within the nucleus as well as stabilize cRNA [1].
- temp_vRNP_M_nuc [cytosol]: symbol S_91; initial 0; levels 0-1. Template vRNP is responsible for transcription/replication. Incoming (as well as newly synthesized) vRNPs can serve as the template vRNP. Transcription and replication of RNA take place in the nucleus [4] at fixed sites [3]. Both transcription and replication is driven by the heterotrimeric RNA-dependent RNA polymerase complex of proteins PA, PB1, and PB2 [5]. Absence of any subunit were completely negative for mRNA or cRNA accumulation indi
- cRNA_M [cytosol]: symbol S_92; initial 0; levels 0-1. Once within the nucleus, the RNA dependent polymerase (temp_vRNP) begins both transcription and replication trough mRNA and cRNA formation, respectively. cRNA is quickly degraded by host proteases unless stabilized by the polymerase subunit and NP [1].
- mRNA_NP_nuc [cytosol]: symbol S_93; initial 0; levels 0-1. Once within the nucleus, the RNA dependent polymerase begins both transcription and replication trough mRNA and cRNA formation, respectively. For further information see [1]. Viral mRNA is capped and polyadenylated (contains methylated 5’ guanosine residue and polyadenylic acid at 3’ end, respectively).
- pro_vRNP_PA_M1_nuc [cytosol]: symbol S_94; initial 0; levels 0-1. Progeny vRNP is formed in the nucleus. The progeny vRNP consists of NP, PB1, PB2, PA, and vRNA. The vRNP then leaves the nucleus [1].
- mRNA_NP_cyto [cytosol]: symbol S_95; initial 0; levels 0-1. HA mRNA localized in cytoplasm. Export of viral mRNA is thought to be mediated by hnRNP proteins that function as nuclear export signals NES. hnRNP NESs can be overridden by nuclear retention signals NRSs. Nuclear export of cellular mRNA but not viral mRNA is selectively inhibited thought the NS1 protein; not much is known about the mechanism of nuclear export of viral mRNA and hence not emphasized in the model [1].
- par_vRNP_PA_cyto [cytosol]: symbol S_96; initial 0; levels 0-1. After endocytosis, viral ribonucleoprotein (vRNP) for each gene segment is released into the cytoplasm [1]. This vRNP is from the parental (incoming) influenza A virus. The influenza A genome consists of eight distinct RNA gene segments [2]. The three largest gene segments code for a heterotrimeric polymerase complex of basic (PB1 and PB2) and acidic (PA) subunits. Fourth, fifth, and sixth gene segments code for HA, NP, and NA, respectively.
- vRNA_NS [cytosol]: symbol S_97; initial 0; levels 0-1. Influenza is a negative sense RNA virus and thus requires an intermediate positive sense complementary RNA strand (cRNA) before replicating its genome [1],
- Progeny_Virion [cytosol]: symbol S_98; initial 0; levels 0-1. Of the 11 proteins encoded by influenza’s 8 gene segments, 8 are assembled into progeny virions (Lamb & Krug, 2001). The viral envelope
- cRNP_PB1 [cytosol]: symbol S_99; initial 0; levels 0-1. cRNP is the ribonucleoprotein encapsulating the complementary viral RNA. The ribonucleoprotein consists of the heterotrimeric polymerase subunit consisting of PB1, PB2, and PA. Stabilization of replication is stabilized by an intermediate cRNP [1]. The negative sense vRNA is copied to positive sense c
- pro_vRNP_PB1_M1_nuc [cytosol]: symbol S_101; initial 0; levels 0-1. Progeny vRNP is formed in the nucleus. The progeny vRNP consists of NP, PB1, PB2, PA, and vRNA. The vRNP then leaves the nucleus [1].
- mRNA_M1_nuc [cytosol]: symbol S_102; initial 0; levels 0-1. Once within the nucleus, the RNA dependent polymerase begins both transcription and replication trough mRNA and cRNA formation, respectively. For further information see [1]. Viral mRNA is capped and polyadenylated (contains methylated 5’ guanosine residue and polyadenylic acid at 3’ end, respectively).
- vRNA_PB1 [cytosol]: symbol S_104; initial 0; levels 0-1. Influenza is a negative sense RNA virus and thus requires an intermediate positive sense complementary RNA strand (cRNA) before replicating its genome [1],
- PIP3 [cytosol]: symbol S_105; initial 0; levels 0-1
- cRNA_PB1 [cytosol]: symbol S_106; initial 0; levels 0-1. Once within the nucleus, the RNA dependent polymerase (temp_vRNP) begins both transcription and replication trough mRNA and cRNA formation, respectively. cRNA is quickly degraded by host proteases unless stabilized by the polymerase subunit and NP [1].
- M2_cyto [cytosol]: symbol S_107; initial 0; levels 0-1. M2 mRNA is translated into M2 protein in the cytoplasm by host ribosomes.
- vRNA_NS_M1 [cytosol]: symbol S_109; initial 0; levels 0-1. M1 appears to play a role in the binding of progeny vRNA with NP in the nucleus to form nucleocapsids. Both M1
- cRNP_HA [cytosol]: symbol S_110; initial 0; levels 0-1. cRNP is the ribonucleoprotein encapsulating the complementary viral RNA. The ribonucleoprotein consists of the heterotrimeric polymerase subunit consisting of PB1, PB2, and PA. Stabilization of replication is stabilized by an intermediate cRNP [1]. The negative sense vRNA is copied to positive sense cRNA that serves as a template for progeny vRNA. Unbound NP are required during cRN
- NS2_cyto [cytosol]: symbol S_112; initial 0; levels 0-1. mRNA is translated in the cytoplasm by host ribosomes.
- cRNA_NS [cytosol]: symbol S_113; initial 0; levels 0-1. Once within the nucleus, the RNA dependent polymerase (temp_vRNP) begins both transcription and replication trough mRNA and cRNA formation, respectively. cRNA is quickly degraded by host proteases unless stabilized by the polymerase subunit and NP [1].
- vRNA_PB2 [cytosol]: symbol S_114; initial 0; levels 0-1. Influenza is a negative sense RNA virus and thus requires an intermediate positive sense complementary RNA strand (cRNA) before replicating its genome [1],
- cRNA_NP [cytosol]: symbol S_115; initial 0; levels 0-1. Once within the nucleus, the RNA dependent polymerase (temp_vRNP) begins both transcription and replication trough mRNA and cRNA formation, respectively. cRNA is quickly degraded by host proteases unless stabilized by the polymerase subunit and NP [1].
- IVA_SialicAcid_CCV [cytosol]: symbol S_116; initial 0; levels 0-1.